KIF5C (Homo sapiens): relations recorded in Comparative Toxicogenomics Database
Pathway Commons computed the links between genes from records about chemicals. Many just mean that two genes share a chemical or a treatment in the cited papers.

KIF5C has its expression controlled by NOG [PMID 27188386]; TGFB1 [PMID 30165855].
KIF5C has its state changed by ABCB1 [PMID 25728017, 28903495]; ALAD [PMID 16341691, 19515364, 20510440, 28903495, 30025905, 30081045]; ALDH2 [PMID 28212632, 28903495]; BACH1 [PMID 28903495, 36096218]; GCLM [PMID 25728017, 28903495]; GSTT1 [PMID 25728017, 28903495]; HECTD4 [PMID 28212632, 28903495]; MT2A [PMID 22005883, 28903495]; MYL2 [PMID 28212632, 28903495]; SLC11A2 [PMID 25483413, 28903495]; SLC4A7 [PMID 17687451, 28903495]; STIM1 [PMID 24953315, 28903495]; TRPC1 [PMID 24953315, 28903495]; VDR [PMID 19515364, 20692022, 23433214, 28903495].
KIF5C is affected by 17beta-estradiol [PMID 30165855]; 17beta-hydroxy-5alpha-androstan-3-one [PMID 29581250]; 8-Br-cAMP [PMID 22079614]; Copper [PMID 20971185]; Enterolactone [PMID 19167446]; Selenium [PMID 19244175]; Vitamin E [PMID 19244175]; aflatoxin B1 [PMID 27153756]; aldehyde [PMID 25014914]; all-trans-retinoic acid [PMID 21934132]; antimycin A [PMID 33512557]; aristolochic acid A [PMID 33212167]; azoxystrobin [PMID 33512557]; benzatropine [PMID 34122009]; benzo[a]pyrene [PMID 27901495]; bis(2-ethylhexyl) phthalate [PMID 20920545, 31163220]; bisphenol A [PMID 31601247]; butanal [PMID 26079696]; calcitriol [PMID 26485663]; cannabidiol [PMID 34122009]; cisplatin [PMID 21791302]; clozapine [PMID 34122009]; coumestrol [PMID 19167446]; cyclosporin A [PMID 27989131]; deguelin [PMID 33512557].
KIF5C is affected by dorsomorphin [PMID 27188386]; doxorubicin [PMID 29803840, 30031762]; enzalutamide [PMID 29581250]; fenpyroximate [PMID 33512557]; haloperidol [PMID 34122009]; lead(0) [PMID 28903495]; nickel atom [PMID 25583101]; nickel sulfate [PMID 22714537]; p-chloromercuribenzoic acid [PMID 27188386]; panobinostat [PMID 21791302]; paracetamol [PMID 26690555, 33387578]; pentanal [PMID 26079696]; picoxystrobin [PMID 33512557]; potassium chromate [PMID 22714537]; propanal [PMID 26079696]; pyrimidifen [PMID 33512557]; sodium arsenite [PMID 22714537, 29361514]; sunitinib [PMID 31533062]; tebufenpyrad [PMID 33512557]; tert-butyl hydroperoxide [PMID 15336504]; trichostatin A [PMID 28542535]; valproic acid [PMID 19949822, 23179753, 25979313, 28001369, 29154799].